Organism: Drosophila virilis (Fruit fly)

Sub-pathway: L-kynurenine from L-tryptophan
Step 1 of 2: Tryptophan 2,3-dioxygenase, gene v, UniProt B4M818, EC 1.13.11.11
  L-tryptophan + O2 = N-formyl-L-kynurenine [RHEA:24536]
  Cofactors: heme
  Function: Heme-dependent dioxygenase that catalyzes the oxidative cleavage of the L-tryptophan (L-Trp) pyrrole ring and converts L-tryptophan to N-formyl-L-kynurenine. Catalyzes the oxidative cleavage of the indole moiety.
  Evidence for the pathway: by sequence model

Pathway: L-tryptophan degradation via kynurenine pathway (amino-acid degradation) in Drosophila virilis (Fruit fly).
